Nac regulon (part 6 of 6)
Escherichia coli K-12 MG1655, RegulonDB 14.5

Nac, "Nitrogen assimilation control," regulates, without a coeffector, genes involved in nitrogen metabolism under nitrogen-limiting conditions . The genes regulated by Nac are transcribed by RNA polymerase σ70. These genes are coupled to the nitrogen regulatory (Ntr) system, which is σ54 dependent, through Nac, whose transcription is activated by NtrC . Using DNA microarray analyses, it was shown that Nac could affect the expression of 25 genes . This transcriptional regulator is negatively autoregulated and is expressed under nitrogen-limiting conditions . Nac belongs to the LysR family and features a helix-turn-helix motif located close to the N terminus .

Encoded by: nac
Also called: Nac
Active forms: Nac
Regulator type: transcription factor
Targets: 556 genes (162 activated, 366 repressed, 28 both)
Site symmetry: inverted-repeat
Sequences: binding site in capitals, flanks in lower case

Regulated transcription units and genes:
- yigI: yigI, acyl-CoA thioesterase YigI
    activator, site acttaactccATAGCCGTTAGTTATCCcttcctaaag at -83.0 from the first gene; strong evidence (automated inference based on sequence pattern discovery; high-throughput chip-seq evidence; high-throughput rna-seq evidence; chip-seq evidence used in manual assertion). PMID 28061857
- yigL: yigL, phosphosugar phosphatase YigL
    activator, site cgctctacagAGGTTTAAATTTCTTATgtaccaggtt at -7.0 from the first gene; strong evidence (automated inference based on sequence pattern discovery; high-throughput chip-seq evidence; high-throughput rna-seq evidence; chip-seq evidence used in manual assertion). PMID 28061857
- yihD: yihD, DUF1040 domain-containing protein YihD
    activator, site ttatcgtcgtCATCAGATTCACCGATAtcgcctcttt at -73.0 from the first gene; strong evidence (automated inference based on sequence pattern discovery; high-throughput chip-seq evidence; high-throughput rna-seq evidence; chip-seq evidence used in manual assertion). PMID 28061857
- yihL: yihL, putative DNA-binding transcriptional regulator YihL
    repressor, site catacgccgtTAATTGCTTTCTTTTTTggcgtaagcg at -58.0 from the first gene; strong evidence (automated inference based on sequence pattern discovery; high-throughput chip-seq evidence; high-throughput rna-seq evidence; chip-seq evidence used in manual assertion). PMID 28061857
- yihO: yihO, putative sulfoquinovose transporter
    repressor, site gcggggcgttATAAGGAGTGATTATGTctgaccataa at -5.0 from the first gene; strong evidence (automated inference based on sequence pattern discovery; high-throughput chip-seq evidence; high-throughput rna-seq evidence; chip-seq evidence used in manual assertion). PMID 28061857
- yihQ: yihQ, sulfoquinovosidase
    repressor, site ccatagcaaaGATAATCCTTGTTTATGgattggctca at 110.0 from the first gene; strong evidence (automated inference based on sequence pattern discovery; high-throughput chip-seq evidence; high-throughput rna-seq evidence; chip-seq evidence used in manual assertion). PMID 28061857
- yiiE: yiiE, putative DNA-binding transcriptional regulator YiiE
    repressor, site ttttcattctTGAATATAAAAAACAGAtgcccttatt at 244.0 from the first gene; strong evidence (automated inference based on sequence pattern discovery; high-throughput chip-seq evidence; high-throughput rna-seq evidence; chip-seq evidence used in manual assertion). PMID 28061857
- yiiF: yiiF, protein YiiF
    repressor, site cctacaaagtCGTATAAATTCAATGTAttgcagttta at 316.0 from the first gene; strong evidence (automated inference based on sequence pattern discovery; high-throughput chip-seq evidence; high-throughput rna-seq evidence; chip-seq evidence used in manual assertion). PMID 28061857
- yjbB: yjbB, putative inorganic phosphate export protein YjbB
    repressor, site gtctctttatTAATATGAAACACTTATactggaaaca at -147.0 from the first gene; strong evidence (automated inference based on sequence pattern discovery; high-throughput chip-seq evidence; high-throughput rna-seq evidence; chip-seq evidence used in manual assertion). PMID 28061857
- yjbQ: yjbQ, PF01894 family protein YjbQ
    repressor, site caggataaaaATATCCGAATTTTTTATggcgattctg at -263.0 from the first gene; strong evidence (automated inference based on sequence pattern discovery; high-throughput chip-seq evidence; high-throughput rna-seq evidence; chip-seq evidence used in manual assertion). PMID 28061857
- yjcB: yjcB, uncharacterized protein YjcB
    activator, site cttaaaacaaTATAACCTATTGTTTTAatgacaaatc at 363.0 from the first gene; strong evidence (automated inference based on sequence pattern discovery; high-throughput chip-seq evidence; high-throughput rna-seq evidence; chip-seq evidence used in manual assertion). PMID 28061857
- pdeC: pdeC, cyclic di-GMP phosphodiesterase PdeC
    activator, site atctatgcccGTGATAACCATTTTTTAtgctcatcgc at 306.0 from the first gene; strong evidence (automated inference based on sequence pattern discovery; high-throughput chip-seq evidence; high-throughput rna-seq evidence; chip-seq evidence used in manual assertion). PMID 28061857
- yjeM: yjeM, putative transporter YjeM
    repressor, site atatattttcTGCATTGTTATTCTTTAttccattcgc at 142.0 from the first gene; strong evidence (automated inference based on sequence pattern discovery; high-throughput chip-seq evidence; high-throughput rna-seq evidence; chip-seq evidence used in manual assertion). PMID 28061857
- yjfZ: yjfZ, DUF2686 domain-containing protein YjfZ
    repressor, site aatgaatggtGATAATTCTTTTGGATGgaaccatgaa at 254.0 from the first gene; strong evidence (automated inference based on sequence pattern discovery; high-throughput chip-seq evidence; high-throughput rna-seq evidence; chip-seq evidence used in manual assertion). PMID 28061857
- yjgH: yjgH, RutC family protein YjgH
    repressor, site actccgccctATAAGTCGGATGAATGGaataaaatgc at 441.0 from the first gene; strong evidence (automated inference based on sequence pattern discovery; high-throughput chip-seq evidence; high-throughput rna-seq evidence; chip-seq evidence used in manual assertion). PMID 28061857
- yjhI: yjhI, KpLE2 phage-like element; putative DNA-binding transcriptional regulator YjhI
    repressor, site tttttacctcATTCAATAAAGTGATAAgtaagttcat at -308.0 from the first gene; strong evidence (automated inference based on sequence pattern discovery; high-throughput chip-seq evidence; high-throughput rna-seq evidence; chip-seq evidence used in manual assertion). PMID 28061857
- ykgE: ykgE, putative lactate utilization oxidoreductase YkgE
    repressor, site aagtagctctGAATAGGTATAAGGGATgtagccattt at -261.0 from the first gene; strong evidence (automated inference based on sequence pattern discovery; high-throughput chip-seq evidence; high-throughput rna-seq evidence; chip-seq evidence used in manual assertion). PMID 28061857
- ykgH: ykgH, uncharacterized protein YkgH
    repressor, site cagtgagcttTATACAAAAATGATATAcctgaccagg at 470.0 from the first gene; strong evidence (automated inference based on sequence pattern discovery; high-throughput chip-seq evidence; high-throughput rna-seq evidence; chip-seq evidence used in manual assertion). PMID 28061857
- ynaK: ynaK, ParB-like nuclease domain-containing protein YnaK
    activator, site aaatggtatgGGATATGATTTTCTTACatcatttgca at -327.0 from the first gene; strong evidence (automated inference based on sequence pattern discovery; high-throughput chip-seq evidence; high-throughput rna-seq evidence; chip-seq evidence used in manual assertion). PMID 28061857
- yneK: yneK, protein YneK
    activator, site catcagcaatTACATATCTCTTCCTGAtgattttccc at 35.0 from the first gene; strong evidence (automated inference based on sequence pattern discovery; high-throughput chip-seq evidence; high-throughput rna-seq evidence; chip-seq evidence used in manual assertion). PMID 28061857
- mgtS: mgtS, small protein MgtS
    activator, site ggccgtactgGGAATAATTTTATTTTCtggttttctg at 44.0 from the first gene; strong evidence (automated inference based on sequence pattern discovery; high-throughput chip-seq evidence; high-throughput rna-seq evidence; chip-seq evidence used in manual assertion). PMID 28061857
- ynfB: ynfB, DUF1283 domain-containing protein YnfB
    activator, site ctcttattgaCATCATGTATAGTTATAgggcgacata at -110.0 from the first gene; strong evidence (automated inference based on sequence pattern discovery; high-throughput chip-seq evidence; high-throughput rna-seq evidence; chip-seq evidence used in manual assertion). PMID 28061857
- ynfD: ynfD, DUF1161 domain-containing protein YnfD
    repressor, site ttgaacatacAACATAATCCCACCTTAttactcatac at 365.0 from the first gene; strong evidence (automated inference based on sequence pattern discovery; high-throughput chip-seq evidence; high-throughput rna-seq evidence; chip-seq evidence used in manual assertion). PMID 28061857
- ynfE: ynfE, putative selenate reductase YnfE
    repressor, site ttgaacatacAACATAATCCCACCTTAttactcatac at -139.0 from the first gene; strong evidence (automated inference based on sequence pattern discovery; high-throughput chip-seq evidence; high-throughput rna-seq evidence; chip-seq evidence used in manual assertion). PMID 28061857
- ynfF: ynfF, putative selenate reductase YnfF
    repressor, site ctaatctggtCGAGATCGAAAAAATATaacccacgac at -71.0 from the first gene; strong evidence (automated inference based on sequence pattern discovery; high-throughput chip-seq evidence; high-throughput rna-seq evidence; chip-seq evidence used in manual assertion). PMID 28061857
- ynfG: ynfG, putative oxidoreductase YnfG
    activator, site ccatgaccacACAATATGGATTTTTTAtcgattccag at 16.0 from the first gene; strong evidence (automated inference based on sequence pattern discovery; high-throughput chip-seq evidence; high-throughput rna-seq evidence; chip-seq evidence used in manual assertion). PMID 28061857
- bidA: bidA, dethiobiotin synthetase BidA
    repressor, site gtgtttcaacCATCGAACTGCCTTATGaagcagttaa at 199.0 from the first gene; strong evidence (automated inference based on sequence pattern discovery; high-throughput chip-seq evidence; high-throughput rna-seq evidence; chip-seq evidence used in manual assertion). PMID 28061857
- yniB: yniB, uncharacterized protein YniB
    repressor, site gtgtaaggtaTTAAGCCGTGCTTATGAttaagcgcct at -103.0 from the first gene; strong evidence (automated inference based on sequence pattern discovery; high-throughput chip-seq evidence; high-throughput rna-seq evidence; chip-seq evidence used in manual assertion). PMID 28061857
- hxpB: hxpB, hexitol phosphatase B
    repressor, site aggcgcttaaTCATAAGCACGGCTTAAtaccttacac at -44.0 from the first gene; strong evidence (automated inference based on sequence pattern discovery; high-throughput chip-seq evidence; high-throughput rna-seq evidence; chip-seq evidence used in manual assertion). PMID 28061857
- ynjF: ynjF, CDP-alcohol phosphatidyltransferase domain-containing protein YnjF
    activator, site aaattttgccATCACGTTCAATGATGGcggcaacaac at -120.0 from the first gene; strong evidence (automated inference based on sequence pattern discovery; high-throughput chip-seq evidence; high-throughput rna-seq evidence; chip-seq evidence used in manual assertion). PMID 28061857
- ynjH: ynjH, DUF1496 domain-containing protein YnjH
    repressor, site gatataaaacCCTTATATATTAATAcgattgtgct at -217.0 from the first gene; strong evidence (automated inference based on sequence pattern discovery; high-throughput chip-seq evidence; a person inferred or reviewed a computer inference of sequence function based on similarity to a consensus sequence.; high-throughput rna-seq evidence; gene expression analysis; chip-seq evidence used in manual assertion). PMID 28061857
- yobA: yobA, copper-binding protein
    activator, site cgactcagacATTAGACAAGGTTATGCtctgtaaaaa at -45.0 from the first gene; strong evidence (automated inference based on sequence pattern discovery; high-throughput chip-seq evidence; chip-exo evidence used in manual assertion; high-throughput rna-seq evidence; chip-seq evidence used in manual assertion). PMID 28061857, 36685725
- yobB: yobB, putative carbon-nitrogen hydrolase family protein YobB
    repressor, site tacgagcccaAACTTAAATAAAACTTAtacagagtta at -104.0 from the first gene; strong evidence (automated inference based on sequence pattern discovery; high-throughput chip-seq evidence; high-throughput rna-seq evidence; chip-seq evidence used in manual assertion). PMID 28061857
- yobF: yobF, DUF2527 domain-containing protein YobF
    activator, site ttgctcattcATCAATTTTTCTTATTTtaaatttaca at -402.0 from the first gene; strong evidence (automated inference based on sequence pattern discovery; high-throughput chip-seq evidence; high-throughput rna-seq evidence; chip-seq evidence used in manual assertion). PMID 28061857
- yoeB: yoeB, ribosome-dependent mRNA interferase toxin YoeB
    repressor, site gttttgatacGCTAGCGTAGCCTTATAgatctaaggt at 301.0 from the first gene; strong evidence (automated inference based on sequence pattern discovery; high-throughput chip-seq evidence; high-throughput rna-seq evidence; chip-seq evidence used in manual assertion). PMID 28061857
- yqeB: yqeB, XdhC-CoxI family protein YqeB
    repressor, site agtgcggcgcTATTAGGATTTGATATTgccgttgctg at 378.0 from the first gene; strong evidence (automated inference based on sequence pattern discovery; high-throughput chip-seq evidence; high-throughput rna-seq evidence; chip-seq evidence used in manual assertion). PMID 28061857
- yqeH: yqeH, putative LuxR family transcriptional regulator YqeH
    activator, site aatatctgctGTCATATATAATGATGAtggtcttgat at 368.0 from the first gene; strong evidence (automated inference based on sequence pattern discovery; high-throughput chip-seq evidence; high-throughput rna-seq evidence; chip-seq evidence used in manual assertion). PMID 28061857
- yqeJ: yqeJ, protein YqeJ
    activator, site atcgtgattgATTATAAAAAAAACTTAttatttattt at 15.0 from the first gene; strong evidence (automated inference based on sequence pattern discovery; high-throughput chip-seq evidence; high-throughput rna-seq evidence; chip-seq evidence used in manual assertion). PMID 28061857
- ytfB: ytfB, cell division protein YtfB
    activator, site ccacggacatCATAGCGTTAGCTTATTcataggctat at -53.0 from the first gene; strong evidence (automated inference based on sequence pattern discovery; high-throughput chip-seq evidence; high-throughput rna-seq evidence; chip-seq evidence used in manual assertion). PMID 28061857
- ytfJ: ytfJ, PF09695 family protein YtfJ
    activator, site cagtataagcATTCATTTTTCATATGAtttgtgcgct at -127.0 from the first gene; strong evidence (automated inference based on sequence pattern discovery; high-throughput chip-seq evidence; high-throughput rna-seq evidence; chip-seq evidence used in manual assertion). PMID 28061857
- ytfK: ytfK, stringent response modulator YtfK
    repressor, site agcgcacaaaTCATATGAAAAATGAATgcttatactg at -198.0 from the first gene; strong evidence (automated inference based on sequence pattern discovery; high-throughput chip-seq evidence; high-throughput rna-seq evidence; chip-seq evidence used in manual assertion). PMID 28061857
- ytfP: ytfP, γ-glutamylamine cyclotransferase family protein YtfP
    repressor, site gagacgactcGCATTCTGTTTTGTAATtccctcacct at 400.0 from the first gene; strong evidence (automated inference based on sequence pattern discovery; high-throughput chip-seq evidence; high-throughput rna-seq evidence; chip-seq evidence used in manual assertion). PMID 28061857
- znuA: znuA, Zn2+ ABC transporter periplasmic binding protein
    repressor, site atccatggaaAATTAGTGGAACTTATGccgcaaagtc at 489.0 from the first gene; strong evidence (automated inference based on sequence pattern discovery; high-throughput chip-seq evidence; high-throughput rna-seq evidence; chip-seq evidence used in manual assertion). PMID 28061857
- gltBDF (promoter gltBp2, sigma38): gltB, glutamate synthase subunit GltB; gltD, glutamate synthase subunit GltD; gltF, periplasmic protein GltF
    repressor, site ttcatgcataATCACATAAATCACTTTTGCTTATCTTGTGTCAgattttttta at -306.0 from the transcription start; strong evidence (automated inference based on sequence pattern discovery; high-throughput chip-seq evidence; chip-exo evidence used in manual assertion; gene expression analysis; chip-seq evidence used in manual assertion). PMID 11121068, 28061857, 36685725
- gabDTP (promoter gabDp, sigma38): gabD, succinate-semialdehyde dehydrogenase (NADP+) GabD; gabT, 4-aminobutyrate aminotransferase GabT; gabP, 4-aminobutanoate:H+ symporter
    activator, site cggcagcgacATCAGCAATTCCTATtggtgcgcat at -44.0 from the transcription start; strong evidence (automated inference based on sequence pattern discovery; high-throughput chip-seq evidence; a person inferred or reviewed a computer inference of sequence function based on similarity to a consensus sequence.; high-throughput rna-seq evidence; gene expression analysis; chip-seq evidence used in manual assertion). PMID 11121068, 28061857, 12446648
- glnD: glnD, protein-PII uridylyltransferase/uridylyl-removing enzyme
    activator, site ttttttaatgCGATAATTTAATCTTATGGGtggcgcacaa at -20.0 from the first gene; strong evidence (a person inferred or reviewed a computer inference of sequence function based on similarity to a consensus sequence.; chip-exo evidence used in manual assertion; high-throughput rna-seq evidence; chip-seq evidence used in manual assertion). PMID 36685725, 28061857
- gltBD: gltB, glutamate synthase subunit GltB; gltD, glutamate synthase subunit GltD
    repressor, site ttcatgcataATCACATAAATCACTTTTGCTTATCTTGTGTCAgattttttta at -522.0 from the first gene; strong evidence (automated inference based on sequence pattern discovery; high-throughput chip-seq evidence; chip-exo evidence used in manual assertion; high-throughput rna-seq evidence; chip-seq evidence used in manual assertion). PMID 36685725, 28061857
- moaBC: moaB, protein MoaB; moaC, cyclic pyranopterin monophosphate synthase
    repressor, site catcaaaacaACACCGGTATTACGCAAAACTTATCGTACATTggcggctaaa at -46.5 from the first gene; weak evidence (chip-exo evidence used in manual assertion; high-throughput rna-seq evidence). PMID 36685725
- mdtEF: mdtE, multidrug efflux pump membrane fusion protein MdtE; mdtF, multidrug efflux pump RND permease MdtF
    repressor, site aacacttgccCCATAAGAATTCACAATTATgtttttcaca at -533.5 from the first gene; strong evidence (chip-exo evidence used in manual assertion; a person inferred or reviewed a computer inference of sequence function based on similarity to a consensus sequence.; high-throughput rna-seq evidence; chip-seq evidence used in manual assertion). PMID 36685725, 28061857
- ydcSTUV-patD: ydcS, putative ABC transporter periplasmic binding protein / polyhydroxybutyrate synthase; ydcT, putative ABC transporter ATP-binding protein YdcT; ydcU, putative ABC transporter membrane subunit YdcU; ydcV, putative ABC transporter membrane subunit YdcV; patD, γ-aminobutyraldehyde dehydrogenase
    activator, site ggcggtaaaaCAATTAGGCAAACTTATtcaagaacgg at -269.0 from the first gene; strong evidence (automated inference based on sequence pattern discovery; high-throughput chip-seq evidence; chip-exo evidence used in manual assertion; high-throughput rna-seq evidence; chip-seq evidence used in manual assertion). PMID 36685725, 28061857
- pntAB: pntA, pyridine nucleotide transhydrogenase subunit α; pntB, pyridine nucleotide transhydrogenase subunit β
    repressor, site gcaaaccatcATCAATAAAACCGATGGaagggaatat at -20.0 from the first gene; strong evidence (automated inference based on sequence pattern discovery; high-throughput chip-seq evidence; chip-exo evidence used in manual assertion; high-throughput rna-seq evidence; chip-seq evidence used in manual assertion). PMID 36685725, 28061857
- yobF-cspC: yobF, DUF2527 domain-containing protein YobF; cspC, transcription antiterminator and regulator of mRNA stability CspC
    activator; weak evidence (chip-exo evidence used in manual assertion; high-throughput rna-seq evidence). PMID 36685725
- yobA-yebZ: yobA, copper-binding protein; yebZ, copper transporter YebZ
    repressor, site cgactcagacATTAGACAAGGTTATGCtctgtaaaaa at -45.0 from the first gene; strong evidence (automated inference based on sequence pattern discovery; high-throughput chip-seq evidence; chip-exo evidence used in manual assertion; high-throughput rna-seq evidence; chip-seq evidence used in manual assertion). PMID 36685725, 28061857
    activator, site cgactcagacATTAGACAAGGTTATGCtctgtaaaaa at -45.0 from the first gene; strong evidence (automated inference based on sequence pattern discovery; high-throughput chip-seq evidence; chip-exo evidence used in manual assertion; high-throughput rna-seq evidence; chip-seq evidence used in manual assertion). PMID 36685725, 28061857
- gatABCD: gatA, galactitol-specific PTS enzyme IIA component; gatB, galactitol-specific PTS enzyme IIB component; gatC, galactitol-specific PTS enzyme IIC component; gatD, galactitol-1-phosphate 5-dehydrogenase
    activator, site gctgtgcggaATAAGGACGGTATATGActaacctgtt at -5.0 from the first gene; strong evidence (automated inference based on sequence pattern discovery; high-throughput chip-seq evidence; chip-exo evidence used in manual assertion; high-throughput rna-seq evidence; chip-seq evidence used in manual assertion). PMID 36685725, 28061857
    repressor, site gctgtgcggaATAAGGACGGTATATGActaacctgtt at -5.0 from the first gene; strong evidence (automated inference based on sequence pattern discovery; high-throughput chip-seq evidence; chip-exo evidence used in manual assertion; high-throughput rna-seq evidence; chip-seq evidence used in manual assertion). PMID 36685725, 28061857
- dppABCDF: dppA, dipeptide ABC transporter periplasmic binding protein; dppB, dipeptide ABC transporter membrane subunit DppB; dppC, dipeptide ABC transporter membrane subunit DppC; dppD, dipeptide ABC transporter ATP binding subunit DppD; dppF, dipeptide ABC transporter ATP binding subunit DppF
    activator, site gacagaaaccATTGTCTTTTTTTATATttgcttaaat at -487.0 from the first gene; strong evidence (automated inference based on sequence pattern discovery; high-throughput chip-seq evidence; chip-exo evidence used in manual assertion; high-throughput rna-seq evidence; chip-seq evidence used in manual assertion). PMID 36685725, 28061857
    repressor, site gacagaaaccATTGTCTTTTTTTATATttgcttaaat at -487.0 from the first gene; strong evidence (automated inference based on sequence pattern discovery; high-throughput chip-seq evidence; chip-exo evidence used in manual assertion; high-throughput rna-seq evidence; chip-seq evidence used in manual assertion). PMID 36685725, 28061857
- yafDE: yafD, endonuclease/exonuclease/phosphatase domain-containing protein YafD; yafE, putative S-adenosylmethionine-dependent methyltransferase
    repressor, site cacttgcttaCATAACAATATACAATTgctcgttgaa at -99.0 from the first gene; strong evidence (automated inference based on sequence pattern discovery; high-throughput chip-seq evidence; chip-exo evidence used in manual assertion; high-throughput rna-seq evidence; chip-seq evidence used in manual assertion). PMID 36685725, 28061857
    activator, site cacttgcttaCATAACAATATACAATTgctcgttgaa at -99.0 from the first gene; strong evidence (automated inference based on sequence pattern discovery; high-throughput chip-seq evidence; chip-exo evidence used in manual assertion; high-throughput rna-seq evidence; chip-seq evidence used in manual assertion). PMID 36685725, 28061857
- sdhCD: sdhC, succinate:quinone oxidoreductase, membrane protein SdhC; sdhD, succinate:quinone oxidoreductase, membrane protein SdhD
    activator, site ccgttgagggTGAGTTTTGCTTTTGTATCAGCCATTTAAGGtctccttagc at -718.0 from the first gene; weak evidence (chip-exo evidence used in manual assertion; high-throughput rna-seq evidence). PMID 36685725
- sdhCDAB: sdhC, succinate:quinone oxidoreductase, membrane protein SdhC; sdhD, succinate:quinone oxidoreductase, membrane protein SdhD; sdhA, succinate:quinone oxidoreductase, FAD binding protein; sdhB, succinate:quinone oxidoreductase, [Fe-S] cluster binding protein
    activator, site ccgttgagggTGAGTTTTGCTTTTGTATCAGCCATTTAAGGtctccttagc at -718.0 from the first gene; weak evidence (chip-exo evidence used in manual assertion; high-throughput rna-seq evidence). PMID 36685725
- glaH-lhgD: glaH, glutarate dioxygenase GlaH; lhgD, L-2-hydroxyglutarate dehydrogenase
    activator, site cttttgatcaCAATAAGAAAACAATATgtcgcttttg at -112.0 from the first gene; strong evidence (automated inference based on sequence pattern discovery; high-throughput chip-seq evidence; chip-exo evidence used in manual assertion; high-throughput rna-seq evidence; chip-seq evidence used in manual assertion). PMID 36685725, 28061857
    repressor, site cttttgatcaCAATAAGAAAACAATATgtcgcttttg at -112.0 from the first gene; strong evidence (automated inference based on sequence pattern discovery; high-throughput chip-seq evidence; chip-exo evidence used in manual assertion; high-throughput rna-seq evidence; chip-seq evidence used in manual assertion). PMID 36685725, 28061857
- glaH-lhgD-gabDTP-glaR: glaH, glutarate dioxygenase GlaH; lhgD, L-2-hydroxyglutarate dehydrogenase; gabD, succinate-semialdehyde dehydrogenase (NADP+) GabD; gabT, 4-aminobutyrate aminotransferase GabT; gabP, 4-aminobutanoate:H+ symporter; glaR, DNA-binding transcriptional repressor GlaR
    activator, site cttttgatcaCAATAAGAAAACAATATgtcgcttttg at -112.0 from the first gene; strong evidence (automated inference based on sequence pattern discovery; high-throughput chip-seq evidence; chip-exo evidence used in manual assertion; high-throughput rna-seq evidence; chip-seq evidence used in manual assertion). PMID 36685725, 28061857
- nanAT: nanA, N-acetylneuraminate lyase; nanT, N-acetylneuraminate:H+ symporter
    activator, site agatcgcattATAAGCTTTCTGTATGGggtgttgctt at -86.0 from the first gene; strong evidence (automated inference based on sequence pattern discovery; high-throughput chip-seq evidence; chip-exo evidence used in manual assertion; high-throughput rna-seq evidence; chip-seq evidence used in manual assertion). PMID 36685725, 28061857
    repressor, site agatcgcattATAAGCTTTCTGTATGGggtgttgctt at -86.0 from the first gene; strong evidence (automated inference based on sequence pattern discovery; high-throughput chip-seq evidence; chip-exo evidence used in manual assertion; high-throughput rna-seq evidence; chip-seq evidence used in manual assertion). PMID 36685725, 28061857
- gmd-fcl (promoter gmdp): gmd, GDP-mannose 4,6-dehydratase; fcl, GDP-L-fucose synthase
    activator; weak evidence (author statement; high-throughput rna-seq evidence). PMID 36685725
- nac (promoter nacp, sigma54): nac, DNA-binding transcriptional dual regulator Nac
    repressor, site tgacgaatctATCATAATCTCTTATttgacagttg at -75.0 from the transcription start; confirmed evidence (a person inferred or reviewed a computer inference of sequence function based on similarity to a consensus sequence.; binding of purified proteins; gene expression analysis; chip-seq evidence used in manual assertion). PMID 9495755, 28061857
- gltBDF (promoter gltBp, sigma70): gltB, glutamate synthase subunit GltB; gltD, glutamate synthase subunit GltD; gltF, periplasmic protein GltF
    repressor, site ttcatgcataATCACATAAATCACTTTTGCTTATCTTGTGTCAgattttttta at -306.0 from the transcription start; strong evidence (automated inference based on sequence pattern discovery; high-throughput chip-seq evidence; chip-exo evidence used in manual assertion; gene expression analysis; chip-seq evidence used in manual assertion). PMID 11121068, 28061857, 36685725
- serA (promoter serAp1, sigma70): serA, phosphoglycerate dehydrogenase
    repressor, site gcaaacgttcATATTGCCGCAATATtattttttga at -30.0 from the transcription start; strong evidence (a person inferred or reviewed a computer inference of sequence function based on similarity to a consensus sequence.; gene expression analysis; chip-seq evidence used in manual assertion). PMID 12123449, 28061857
    repressor, site tattgccgcaATATTATTTTTTGATatgttgaaag at -19.0 from the transcription start; strong evidence (a person inferred or reviewed a computer inference of sequence function based on similarity to a consensus sequence.; automated inference based on sequence pattern discovery; high-throughput chip-seq evidence; gene expression analysis; high-throughput rna-seq evidence; chip-seq evidence used in manual assertion). PMID 12123449, 28061857
- codBA (promoter codBp, sigma70): codB, cytosine transporter; codA, cytosine/isoguanine deaminase
    activator, site gcactcattcATATAAAAAATATATttccccacga at -58.0 from the transcription start; confirmed evidence (automated inference based on similarity to consensus sequences; binding of purified proteins; site mutation; automated inference based on sequence pattern discovery; high-throughput chip-seq evidence; chip-exo evidence used in manual assertion; gene expression analysis; high-throughput rna-seq evidence; chip-seq evidence used in manual assertion). PMID 11121068, 12700271, 28061857, 36685725
- nupC (promoter nupCp, sigma70): nupC, nucleoside:H+ symporter NupC
    activator; weak evidence (gene expression analysis). PMID 11121068
- asnC-mioC (promoter asnCp, sigma70): asnC, DNA-binding transcriptional dual regulator AsnC; mioC, flavoprotein MioC
    repressor, site atgaatcatcAATCCGCATAAGAAAatcctatgga at 16.0 from the transcription start; strong evidence (automated inference based on sequence pattern discovery; high-throughput chip-seq evidence; a person inferred or reviewed a computer inference of sequence function based on similarity to a consensus sequence.; high-throughput rna-seq evidence; gene expression analysis; chip-seq evidence used in manual assertion). PMID 28061857, 11814655
    repressor, site aaaccgacacACATGCAATAATCATtcaataaaaa at -64.0 from the transcription start; strong evidence (a person inferred or reviewed a computer inference of sequence function based on similarity to a consensus sequence.; gene expression analysis; chip-seq evidence used in manual assertion). PMID 11814655, 28061857
    repressor, site taaaaaagaaGGCTAAAATAGAATGaatcatcaat at -7.0 from the transcription start; strong evidence (a person inferred or reviewed a computer inference of sequence function based on similarity to a consensus sequence.; gene expression analysis; chip-seq evidence used in manual assertion). PMID 11814655, 28061857
- gabDTP (promoter gabDp1, sigma70): gabD, succinate-semialdehyde dehydrogenase (NADP+) GabD; gabT, 4-aminobutyrate aminotransferase GabT; gabP, 4-aminobutanoate:H+ symporter
    activator, site cggcagcgacATCAGCAATTCCTATtggtgcgcat at -44.0 from the transcription start; strong evidence (automated inference based on sequence pattern discovery; high-throughput chip-seq evidence; a person inferred or reviewed a computer inference of sequence function based on similarity to a consensus sequence.; high-throughput rna-seq evidence; gene expression analysis; chip-seq evidence used in manual assertion). PMID 11121068, 28061857, 12446648
- gdhA (promoter gdhAp, sigma70): gdhA, glutamate dehydrogenase
    repressor, site agcacaatcgTATTAATATATAAGGgttttatatc at 45.0 from the transcription start; strong evidence (automated inference based on sequence pattern discovery; high-throughput chip-seq evidence; a person inferred or reviewed a computer inference of sequence function based on similarity to a consensus sequence.; high-throughput rna-seq evidence; gene expression analysis; chip-seq evidence used in manual assertion). PMID 28061857, 9785451
    repressor, site tcgcatttggTTATGAGATTACTCTcgttattaat at -81.0 from the transcription start; strong evidence (a person inferred or reviewed a computer inference of sequence function based on similarity to a consensus sequence.; gene expression analysis; chip-seq evidence used in manual assertion). PMID 9785451, 28061857
    repressor, site ttcttgcttaCCGTCACATTCTTGAtggtatagtc at -25.0 from the transcription start; strong evidence (a person inferred or reviewed a computer inference of sequence function based on similarity to a consensus sequence.; gene expression analysis; chip-seq evidence used in manual assertion). PMID 9785451, 28061857
    repressor, site cacatgacatAAACAACATAAGCACaatcgtatta at 25.0 from the transcription start; strong evidence (a person inferred or reviewed a computer inference of sequence function based on similarity to a consensus sequence.; gene expression analysis; chip-seq evidence used in manual assertion). PMID 9785451, 28061857
- deoR: deoR, DNA-binding transcriptional repressor DeoR
    activator, site ggctcgcttcAATAACTATTCAGAGGGATTATGGAAACACGTcgcgaagagc at -5.0 from the first gene; weak evidence (chip-exo evidence used in manual assertion; high-throughput rna-seq evidence). PMID 36685725
- infA: infA, translation initiation factor IF-1
    activator, site tttatctcacCGCTCCCTTATACGTTGCGCTTTTGGTGCGGCTTagccgtgtgt at -148.0 from the first gene; weak evidence (chip-exo evidence used in manual assertion; high-throughput rna-seq evidence). PMID 36685725
